MNXR145534: Mannan endoplasmic reticulum transport via diffusion

Reaction: Mannan (MNXM732280) [side 1] = Mannan (MNXM732280) [side 2]
Mass and charge balanced. Transport between compartments.
Compounds:
- Mannan (MNXM732280; biggM:mannan)

The same reaction in each source database:
- BiGG MANNANter (Mannan endoplasmic reticulum transport via diffusion): Mannan C6H10O5 [endoplasmic reticulum] = Mannan C6H10O5 [cytosol]
